Myostatin Mutation Promotes Glycolysis by Increasing Phosphorylation of Phosphofructokinase via Activation of PDE5A-cGMP-PKG in Cattle Heart
Myostatin Mutation Promotes Glycolysis by Increasing Phosphorylation of Phosphofructokinase via Activation of PDE5A-cGMP-PKG in Cattle Heart. Mingjuan Gu, et al. Front Cell Dev Biol. 2021;9:774185. PMC8831326, F7

Schematic of mechanisms for the activation of PDE5A-cGMP-PKG signaling and the promotion of glycolysis by MSTN. MSTN activate the pathway via combining with ActRIIB, which then binds to the type I receptor to form a receptor complex. After the receptor complex is activated by the signal, SMAD2/SMAD3 is activated via phosphorylation. Then, SMAD2/SMAD3 will detach from receptor complex and bind to SMAD4. Then, the heteromeric complex enters the nucleus, binds to the promoter region, and alters transcription of PDE5A gene. The left one is the wild-type cattle and the right one is the MSTN mutant cattle. The MSTN mutant decreased SMAD2/3 expression, which led to transcription downregulation of PDE5A and thereby promoted the cGMP/PKG pathway, increased the phosphorylation level of PFK, and subsequently enhanced glycolysis. The red arrow indicates upregulation and the green arrow indicates downregulation.

Candidate Homo sapiens genes, from OCR of the figure and alias matching: MSTN, SMAD2, SMAD3, SMAD4
